Sgms1, sphingomyelin synthase 1 (Mus musculus)

Lipid-related gene in the LIPID MAPS Proteome Database (LMP001377). Gene ID 208449. UniProt Q8VCQ6.

Synonyms: 9530058O11Rik; AI841905; C80702; Mob; Sms1; Sor1; Tmem23
Map Location: 19 C1 19
Catalytic Activity: A ceramide + a phosphatidylcholine = a sphingomyelin + a 1,2-diacyl-sn-glycerol.
Disruption Phenotype: Null mice have hearing impairments with stria vascularis (SV) in these mice exhibiting atrophy and disorganized marginal cells resulting in significantly smaller endocochlear potentials (EPs). These decreased EPs, together with abnormal KCNQ1 expression patterns, increase with age. There is a decrease in plasma, liver, and macrophage sphingomyelin (59%, 45%, and 54%, respectively) and a dramatic increase in glycosphingolipids. No change in ceramide, total cholesterol, phospholipids nor triglycerides levels. Diminished macrophage MAP kinase and NFKB1 activation is observed. Atherosclerosis in SMS1(-/-)/LDLR(-/-) mice is significantly decreased.
Function: Sphingomyelin synthases synthesize the sphingolipid, sphingomyelin, through transfer of the phosphatidyl head group, phosphatidylcholine, on to the primary hydroxyl of ceramide. The reaction is bidirectional depending on the respective levels of the sphingolipid and ceramide. Golgi apparatus SMS1 directly and specifically recognizes the choline head group on the substrate, requiring two fatty chains on the choline-P donor molecule in order to be recognized efficiently as a substrate. Major form in macrophages. Required for cell growth in certain cell types (By similarity). Suppresses BAX-mediated apoptosis and also prevents cell death in response to stimuli such as hydrogen peroxide, osmotic stress, elevated temperature and exogenously supplied sphingolipids. May protect against cell death by reversing the stress-inducible increase in levels of proapoptotic ceramide. {ECO:0000250, ECO:0000269 PubMed:16879426, ECO:0000269 PubMed:22580896}.
Induction: Isoform 1 and isoform 2 are induced by TNF-alpha.
Similarity: Belongs to the sphingomyelin synthase family.
Similarity: Contains 1 SAM (sterile alpha motif) domain.
Subcellular Location: Golgi apparatus membrane ; Multi-pass membrane protein .
Tissue Specificity: Isoform 1 is widely expressed, isoform 2 shows a more narrow distribution and isoform 3 is detected only in testis and heart.
GO function: ceramide cholinephosphotransferase activity (ISS); kinase activity (IEA); sphingomyelin synthase activity (IMP)
GO process: apoptotic process (IEA); cell growth (IDA); cellular response to lipopolysaccharide (IEA); cellular response to tumor necrosis factor (IEA); inflammatory response (IEA); negative regulation of extrinsic apoptotic signaling pathway (IDA); positive regulation of gene expression (IEA); sphingomyelin biosynthetic process (ISS)
GO component: Golgi trans cisterna (ISA); endoplasmic reticulum (TAS); integral component of Golgi membrane (ISS); nucleus (TAS); plasma membrane (TAS)
Domains: Sphingomyelin synthase-like domain; Sterile alpha motif domain; Sterile alpha motif, type 1; Sterile alpha motif/pointed domain